A mathematical model (Homo sapiens)

Compartments: compartment_1 (size 1)

Species
- TF: initial 2.5e-11; UniProt P13726 F3
- TF_VII: initial 0; UniProt P08709 F7; UniProt P13726 F3
- VII: initial 1e-08; UniProt P08709 F7
- TF_VIIa: initial 0; UniProt P08709 F7; UniProt P13726 F3
- VIIa: initial 1e-10; UniProt P08709 F7
- Xa: initial 0; UniProt P00742 F10
- IIa: initial 0; UniProt P00734 F2
- TF_VIIa_X: initial 0; UniProt P00742 F10; UniProt P08709 F7; UniProt P13726 F3
- X: initial 1.6e-07; UniProt P00742 F10
- TF_VIIa_Xa: initial 0; UniProt P00742 F10; UniProt P08709 F7; UniProt P13726 F3
- IX: initial 9e-08; UniProt P00740 F9
- TF_VIIa_IX: initial 0; UniProt P00740 F9; UniProt P08709 F7; UniProt P13726 F3
- IXa: initial 0; UniProt P00740 F9
- II: initial 1.4e-06; UniProt P00734 F2
- VIII: initial 7e-10; UniProt P00451 F8
- VIIIa: initial 0; UniProt P00451 F8
- IXa_VIIIa: initial 0; UniProt P00451 F8; UniProt P00740 F9
- IXa_VIIIa_X: initial 0; UniProt P00451 F8; UniProt P00740 F9; UniProt P00742 F10
- VIIIa1_L: initial 0; UniProt P00451 F8
- VIIIa2: initial 0; UniProt P00451 F8
- V: initial 2e-08; UniProt P12259 F5
- Va: initial 0; UniProt P12259 F5
- Xa_Va: initial 0; UniProt P00742 F10; UniProt P12259 F5
- Xa_Va_II: initial 0; UniProt P00734 F2; UniProt P00742 F10; UniProt P12259 F5
- mIIa: initial 0; UniProt P00734 F2
- TFPI: initial 2.5e-09; UniProt P10646 TFPI
- Xa_TFPI: initial 0; UniProt P00742 F10; UniProt P10646 TFPI
- TF_VIIa_Xa_TFPI: initial 0; UniProt P00742 F10; UniProt P08709 F7; UniProt P10646 TFPI; UniProt P13726 F3
- ATIII: initial 3.4e-06; UniProt P01008 SERPINC1
- Xa_ATIII: initial 0; UniProt P00742 F10; UniProt P01008 SERPINC1
- mIIa_ATIII: initial 0; UniProt P00734 F2; UniProt P01008 SERPINC1
- IXa_ATIII: initial 0; UniProt P00740 F9; UniProt P01008 SERPINC1
- IIa_ATIII: initial 0; UniProt P00734 F2; UniProt P01008 SERPINC1
- TF_VIIa_ATIII: initial 0; UniProt P01008 SERPINC1; UniProt P08709 F7; UniProt P13726 F3

Reactions
1. R01: TF + VII <=> TF_VII
   rate = compartment_1 * (k02 * TF * VII - k01 * TF_VII)
2. R02: TF + VIIa <=> TF_VIIa
   rate = compartment_1 * (k04 * TF * VIIa - k03 * TF_VIIa)
3. R03: TF_VIIa + VII => TF_VIIa + VIIa
   rate = compartment_1 * k05 * TF_VIIa * VII
4. R04: Xa + VII => Xa + VIIa
   rate = compartment_1 * k06 * Xa * VII
5. R05: IIa + VII => IIa + VIIa
   rate = compartment_1 * k07 * IIa * VII
6. R06: TF_VIIa + X <=> TF_VIIa_X
   rate = compartment_1 * (k09 * TF_VIIa * X - k08 * TF_VIIa_X)
7. R07: TF_VIIa + Xa <=> TF_VIIa_Xa
   rate = compartment_1 * (k12_0 * TF_VIIa * Xa - k11_0 * TF_VIIa_Xa)
8. R08: TF_VIIa + IX <=> TF_VIIa_IX
   rate = compartment_1 * (k14_0 * TF_VIIa * IX - k13_0 * TF_VIIa_IX)
9. R09: Xa + II => Xa + IIa
   rate = compartment_1 * k16_0 * Xa * II
10. R10: IIa + VIII => IIa + VIIIa
   rate = compartment_1 * k17_0 * IIa * VIII
11. R11: IXa + VIIIa <=> IXa_VIIIa
   rate = compartment_1 * (k19_0 * IXa * VIIIa - k18_0 * IXa_VIIIa)
12. R12: IXa_VIIIa + X <=> IXa_VIIIa_X
   rate = compartment_1 * (k21_0 * IXa_VIIIa * X - k20_0 * IXa_VIIIa_X)
13. R13: VIIIa <=> VIIIa1_L + VIIIa2
   rate = compartment_1 * (k24_0 * VIIIa - k23_0 * VIIIa1_L * VIIIa2)
14. R14: IXa_VIIIa_X => VIIIa1_L + VIIIa2 + X + IXa
   rate = compartment_1 * k25_0 * IXa_VIIIa_X
15. R15: IXa_VIIIa => VIIIa1_L + VIIIa2 + IXa
   rate = compartment_1 * k25_0 * IXa_VIIIa
16. R16: IIa + V => IIa + Va
   rate = compartment_1 * k26_0 * IIa * V
17. R17: Xa + Va <=> Xa_Va
   rate = compartment_1 * (k28_0 * Xa * Va - k27_0 * Xa_Va)
18. R18: Xa_Va + II <=> Xa_Va_II
   rate = compartment_1 * (k30_0 * Xa_Va * II - k29_0 * Xa_Va_II)
19. R19: mIIa + Xa_Va => IIa + Xa_Va
   rate = compartment_1 * k32_0 * mIIa * Xa_Va
20. R20: Xa + TFPI <=> Xa_TFPI
   rate = compartment_1 * (k34_0 * Xa * TFPI - k33_0 * Xa_TFPI)
21. R21: TF_VIIa_Xa + TFPI <=> TF_VIIa_Xa_TFPI
   rate = compartment_1 * (k36_0 * TF_VIIa_Xa * TFPI - k35_0 * TF_VIIa_Xa_TFPI)
22. R22: TF_VIIa + Xa_TFPI => TF_VIIa_Xa_TFPI
   rate = compartment_1 * k37_0 * TF_VIIa * Xa_TFPI
23. R23: Xa + ATIII => Xa_ATIII
   rate = compartment_1 * k38_0 * Xa * ATIII
24. R24: mIIa + ATIII => mIIa_ATIII
   rate = compartment_1 * k39_0 * mIIa * ATIII
25. R25: IXa + ATIII => IXa_ATIII
   rate = compartment_1 * k40_0 * IXa * ATIII
26. R26: IIa + ATIII => IIa_ATIII
   rate = compartment_1 * k41_0 * IIa * ATIII
27. R27: TF_VIIa + ATIII => TF_VIIa_ATIII
   rate = compartment_1 * k42_0 * TF_VIIa * ATIII
28. R06b: TF_VIIa_X => TF_VIIa_Xa
   rate = compartment_1 * k10_0 * TF_VIIa_X
29. R08b: TF_VIIa_IX => TF_VIIa + IXa
   rate = compartment_1 * k15_0 * TF_VIIa_IX
30. R12b: IXa_VIIIa_X => IXa_VIIIa + Xa
   rate = compartment_1 * k22_0 * IXa_VIIIa_X
31. R18b: Xa_Va_II => Xa_Va + mIIa
   rate = compartment_1 * k31_0 * Xa_Va_II
32. R28: IXa + X => IXa + Xa
   rate = compartment_1 * k43_0 * IXa * X
33. R29: mIIa + V => mIIa + Va
   rate = compartment_1 * k44_0 * mIIa * V

Rules and equations
- IIa_plus_1_2mIIa = IIa + 1.2 * mIIa
- k18_0 = k18 * k18
- conversion = gamma_TC^((T2 - T1) / 10)
- k04 = k4 * conversion
- k05 = k5 * conversion
- k06 = k6 * conversion
- k07 = k7 * conversion
- k09 = k9 * conversion
- k08 = k8 * conversion
- k01 = k1 * conversion
- k02 = k2 * conversion
- k03 = k3 * conversion
- k10_0 = k10 * conversion
- k11_0 = k11 * conversion
- k12_0 = k12 * conversion
- k13_0 = k13 * conversion
- k14_0 = k14 * conversion
- k15_0 = k15 * conversion
- k16_0 = k16 * conversion
- k17_0 = k17 * conversion
- k19_0 = k19 * conversion
- k20_0 = k20 * conversion
- k21_0 = k21 * conversion
- k22_0 = k22 * conversion
- k23_0 = k23 * conversion
- k24_0 = k24 * conversion
- k25_0 = k25 * conversion
- k26_0 = k26 * conversion
- k27_0 = k27 * conversion
- k28_0 = k28 * conversion
- k29_0 = k29 * conversion
- k30_0 = k30 * conversion
- k31_0 = k31 * conversion
- k32_0 = k32 * conversion
- k33_0 = k33 * conversion
- k34_0 = k34 * conversion
- k35_0 = k35 * conversion
- k36_0 = k36 * conversion
- k37_0 = k37 * conversion
- k38_0 = k38 * conversion
- k39_0 = k39 * conversion
- k40_0 = k40 * conversion
- k41_0 = k41 * conversion
- k42_0 = k42 * conversion
- k43_0 = k43 * conversion
- k44_0 = k44 * conversion
- time_minutes = time / 60
- TAT___mTAT = IIa_ATIII + mIIa_ATIII

Parameters
k1 (k01) = 0.0031; k2 (k02) = 3.2e+06; k3 (k03) = 0.0031; k4 (k04) = 2.3e+07; k5 (k05) = 440000; k6 (k06) = 1.3e+07; k7 (k07) = 23000; k8 (k08) = 1.05; k9 (k09) = 2.5e+07; k10 = 6; k11 = 19; k12 = 2.2e+07
k13 = 2.4; k14 = 1e+07; k15 = 1.8; k16 = 7500; k17 = 2e+07; k18 = 0.005; k19 = 1e+07; k20 = 0.001; k21 = 1e+08; k22 = 8.2; k23 = 22000; k24 = 0.006
k25 = 0.001; k26 = 2e+07; k27 = 0.2; k28 = 4e+08; k29 = 103; k30 = 1e+08; k31 = 63.5; k32 = 2.3e+08; k33 = 0.00036; k34 = 900000; k35 = 0.00011; k36 = 3.2e+08
k37 = 5e+07; k38 = 1500; k39 = 7100; k40 = 490; k41 = 7100; k42 = 230; k43 = 5700; k44 = 3e+06; T1 = 37; T2 = 33; gamma_TC = 2.5

This is Mitrophanov2013 - Simulation of Hockin Blood Coagulation Model under reduced temperature (BioModels MODEL1806250002).

Organism: Homo sapiens
Publication: PMID 23868891
Annotated as: GO:0007596

Blood coagulation model using an updated Hockin2002 model. New reactions for factor X and V activation by IXa and mIIa respectively (reactions R28 and R29, parameters k43 and k44). Changes to parameters k32 and k38 (appendix not found for cited reference [Danforth 2009] so parameters from Mitrophanov2011 were used). Model introduces formula for adjusting kinetic rates for reduced temperatures.